Pathway: tRNA modification
Organism: Marinomonas sp. (strain MWYL1)

Class: tRNA modification

Member: tRNA-cytidine(32) 2-sulfurtransferase, gene ttcA (Mmwyl1_2230), UniProt A6VXH3, EC 2.8.1.-
  cytidine(32) in tRNA + S-sulfanyl-L-cysteinyl-[cysteine desulfurase] + AH2 + ATP => 2-thiocytidine(32) in tRNA + L-cysteinyl-[cysteine desulfurase] + A + AMP + diphosphate + H(+) [RHEA:57048]
  Cofactors: Mg(2+), [4Fe-4S] cluster
  Location: Cytoplasm
  Function: Catalyzes the ATP-dependent 2-thiolation of cytidine in position 32 of tRNA, to form 2-thiocytidine (s(2)C32). The sulfur atoms are provided by the cysteine/cysteine desulfurase (IscS) system.
  Evidence for the pathway: by sequence model
